ferric 2,3-dihydroxybenzoylserine (cpd15460) in ModelSEED biochemistry

formula C30H22FeN3O16, charge -4, mass 296.0; SMILES O=C1N[C@H](C(=O)[O-])COC(=O)[C@@H]2COC(=O)[C@H](CO)NC(=O)c3cccc4c3[O][Fe-3]35([O]c6cccc1c6[O]3)([O]4)[O]c1cccc(c1[O]5)C(=O)N2; InChIKey QNAUHHROLOGFEY-UVJOBNTFSA-M

Synonyms: Fe(III)-[N-(2,3-dihydroxybenzoyl)-L-serine]3; N-(2,3-dihydroxybenzoyl)-L-serine trimer ferric complex; dihydroxybenzoylserine-iron; ferric (2,3-dihydroxybenzoylserine)3; ferric N-(2,3-dihydroxybenzoyl)-L-serine trimer; ferric dihydroxybenzoylserine; ferric-[N-(2,3-dihydroxybenzoyl)-L-serine trimer] complex; hydrolyzed ferric enterobactin complex

MetaCyc CPD0-2482; ChEBI 143011; BiGG fe3dhbzs

Formed in:
- H2O [inside] + ATP [inside] + ferric 2,3-dihydroxybenzoylserine [outside] => ADP [inside] + Phosphate [inside] + H+ [inside] + ferric 2,3-dihydroxybenzoylserine [inside] (rxn08481)
- H+ [outside] + ferric 2,3-dihydroxybenzoylserine [third compartment] <=> H+ [inside] + ferric 2,3-dihydroxybenzoylserine [outside] (rxn08482)
- H2O + ferric enterobactin <=> H+ + ferric 2,3-dihydroxybenzoylserine (rxn26460, EC 3.1.1.v)
- ferric 2,3-dihydroxybenzoylserine [outside] <=> ferric 2,3-dihydroxybenzoylserine [inside] (rxn28603)
- H+ [outside] + ferric 2,3-dihydroxybenzoylserine [outside] <=> H+ [inside] + ferric 2,3-dihydroxybenzoylserine [outside] (rxn60765)
Consumed in:
- ferric 2,3-dihydroxybenzoylserine <=> Fe+3 + 2,3-dihydroxybenzoylserine (rxn08480)
- NADPH + 11 H+ + 2 ferric 2,3-dihydroxybenzoylserine => NADP + 2 Fe+2 + 2 (2,3-dihydroxybenzoylserine)3 (rxn26461, EC 1.16.1.9)
- H2O + 2 H+ + ferric 2,3-dihydroxybenzoylserine <=> 2,3-Dihydroxy-N-benzoyl-L-serine + Fe(III)-[N-(2,3-dihydroxybenzoyl)-L-serine]2 (rxn54633)
- H2O + 2 H+ + ferric 2,3-dihydroxybenzoylserine <=> 2,3-Dihydroxy-N-benzoyl-L-serine + iron(III)-[(2,3-dihydroxybenzoylserine)2] complex (rxn58408)